Organism: Mycoplasma capricolum subsp. capripneumoniae

Sub-pathway: CTP from UDP
Step 2 of 2: CTP synthase, gene pyrG, UniProt Q93DW6, EC 6.3.4.2
  UTP + L-glutamine + ATP + H2O = CTP + L-glutamate + ADP + phosphate + 2 H(+) [RHEA:26426]
  L-glutamine + H2O = L-glutamate + NH4(+) [RHEA:15889]
  UTP + NH4(+) + ATP = CTP + ADP + phosphate + 2 H(+) [RHEA:16597]
  Regulation: Allosterically activated by GTP, when glutamine is the substrate; GTP has no effect on the reaction when ammonia is the substrate. The allosteric effector GTP functions by stabilizing the protein conformation that binds the tetrahedral intermediate(s) formed during glutamine hydrolysis. Inhibited by the product CTP, via allosteric rather than competitive inhibition.
  Function: Catalyzes the ATP-dependent amination of UTP to CTP with either L-glutamine or ammonia as the source of nitrogen. Regulates intracellular CTP levels through interactions with the four ribonucleotide triphosphates.
  Evidence for the pathway: by similarity

Pathway: CTP biosynthesis via de novo pathway (pyrimidine metabolism) in Mycoplasma capricolum subsp. capripneumoniae.
